Curated chemical-gene interactions, Comparative Toxicogenomics Database
Organism: Mus musculus

Interactions in context:
- CLOCK protein affects the abundance of the compound (PMID 22440902)

Effects on cell and tissue processes:
- [sodium arsenite affects arachidonic acid metabolic process] which results in decreased abundance of the compound, in Brain (PMID 25065748)
- the compound results in decreased inorganic cation transmembrane transport, in Kidney, Epithelial Cells, Cell Line (PMID 12582005)
- [the compound results in decreased inorganic cation transmembrane transport] which results in decreased uptake of Rubidium, in Kidney, Epithelial Cells, Cell Line (PMID 12582005)
- [Clofibrate inhibits the reaction [[Sodium Chloride, Dietary co-treated with Desoxycorticosterone] results in increased regulation of blood pressure]] which results in increased abundance of the compound, in Cardiovascular System (PMID 18596730)
- [CLOCK protein affects the abundance of the compound] which affects renal sodium excretion, in Urine (PMID 22440902)
- the compound results in increased vasoconstriction, in Aorta (PMID 27492226)
- SQ 29548 inhibits the reaction [the compound results in increased vasoconstriction], in Aorta (PMID 27492226)
- the compound results in increased vasodilation, in Basilar Artery (PMID 16782846)
- Indomethacin inhibits the reaction [the compound results in increased vasodilation], in Basilar Artery (PMID 16782846)

Compound: 20-hydroxy-5,8,11,14-eicosatetraenoic acid (MeSH C055987)
